long-chain-fatty-acid--[acyl-carrier-protein] ligase
Rhea reaction RHEA:45588

Enzyme classification: EC 6.2.1.20, long-chain-fatty-acid--[acyl-carrier-protein] ligase
Equation: a long-chain fatty acid + holo-[ACP] + ATP = a long-chain fatty acyl-[ACP] + AMP + diphosphate
Left side:
- a long-chain fatty acid [long-chain fatty acid anion]: CHEBI:57560; formula CO2R, charge -1; SMILES *C(=O)[O-]
- holo-[ACP]: GENERIC:9685; reactive part O-(pantetheine-4'-phosphoryl)-L-serine residue (CHEBI:64479)
- ATP [ATP(4−)]: CHEBI:30616; formula C10H12N5O13P3, charge -4; SMILES Nc1ncnc2c1ncn2[C@@H]1O[C@H](COP(=O)([O-])OP(=O)([O-])OP(=O)([O-])[O-])[C@@H](O)[C@H]1O
Right side:
- a long-chain fatty acyl-[ACP]: GENERIC:12682; reactive part O-(S-[long-chain fatty acyl]pantetheine-4'-phosphoryl)serine residue (CHEBI:133243)
- AMP [adenosine 5'-monophosphate(2−)]: CHEBI:456215; formula C10H12N5O7P, charge -2; SMILES Nc1ncnc2c1ncn2[C@@H]1O[C@H](COP(=O)([O-])[O-])[C@@H](O)[C@H]1O
- diphosphate [diphosphate(3−)]: CHEBI:33019; formula HO7P2, charge -3; SMILES O=P([O-])([O-])OP(=O)([O-])O
Reaction SMILES (left to right): *C(=O)[O-].*N[C@@H](COP(=O)([O-])OCC(C)(C)[C@@H](O)C(=O)NCCC(=O)NCCS)C(*)=O.NC1=NC=NC2=C1N=CN2[C@@H]1O[C@H](COP(=O)([O-])OP(=O)([O-])OP(=O)([O-])[O-])[C@@H](O)[C@H]1O>>*N[C@@H](COP(=O)([O-])OCC(C)(C)[C@@H](O)C(=O)NCCC(=O)NCCSC(*)=O)C(*)=O.NC1=NC=NC2=C1N=CN2[C@@H]1O[C@H](COP(=O)([O-])[O-])[C@@H](O)[C@H]1O.O=P([O-])([O-])OP(=O)([O-])O
Status: approved, chemically balanced.
Gene Ontology function: GO:0008922 long-chain fatty acid [acyl-carrier-protein] ligase activity
Cross-references: MetaCyc ACYLACPSYNTH-RXN; KEGG R01406
Comment: Multi-step reaction: RHEA:52336 and RHEA:63632
Specific form of: a fatty acid + holo-[ACP] + ATP = a fatty acyl-[ACP] + AMP + diphosphate (RHEA:22660)
General form of 3 reaction(s):
- holo-[mycocerosate synthase] + a long-chain fatty acid + ATP = a long-chain fatty acyl-[mycocerosate synthase] + AMP + diphosphate (RHEA:10696)
- hexadecanoate + holo-[ACP] + ATP = hexadecanoyl-[ACP] + AMP + diphosphate (RHEA:63628)
- tetradecanoate + holo-[ACP] + ATP = tetradecanoyl-[ACP] + AMP + diphosphate (RHEA:64888)

Enzymes curated in Swiss-Prot (69 proteins, 64 organisms):
- Arabidopsis thaliana (Mouse-ear cress): AAE15, Long-chain-fatty-acid--[acyl-carrier-protein] ligase AEE15, chloroplastic (Q8W471; experimental; PMID:16262711)
- Mycobacterium tuberculosis (strain ATCC 25618 / H37Rv): fadD32, Long-chain-fatty-acid--AMP ligase FadD32 (O53580; physiological direction left-to-right; experimental; PMID:19436070); mbtM, Medium/long-chain-fatty-acid--[acyl-carrier-protein] ligase MbtM (P9WQ41; by similarity); fadD10, Medium/long-chain-fatty-acid--[acyl-carrier-protein] ligase FadD10 (P9WQ55; physiological direction left-to-right; experimental; PMID:22451903, PMID:23625916)
- Mycolicibacterium smegmatis (strain ATCC 700084 / mc(2)155) (Mycobacterium smegmatis): mbtM, Medium/long-chain-fatty-acid--[acyl-carrier-protein] ligase MbtM (A0QUA1; experimental; PMID:23935107); fadD32, Long-chain-fatty-acid--AMP ligase FadD32 (A0R618; physiological direction left-to-right; by similarity)
- Citrobacter koseri (strain ATCC BAA-895 / CDC 4225-83 / SGSC4696): aas, Bifunctional protein Aas (A8AP56; by sequence model)
- Cronobacter sakazakii (strain ATCC BAA-894) (Enterobacter sakazakii): aas, Bifunctional protein Aas (A7MR36; by sequence model)
- Enterobacter sp. (strain 638): aas, Bifunctional protein Aas (A4WE11; by sequence model)
- Erwinia tasmaniensis (strain DSM 17950 / CFBP 7177 / CIP 109463 / NCPPB 4357 / Et1/99): aas, Bifunctional protein Aas (B2VFS7; by sequence model)
- Escherichia coli (strain 55989 / EAEC): aas, Bifunctional protein Aas (B7LF13; by sequence model)
- Escherichia coli (strain ATCC 8739 / DSM 1576 / NBRC 3972 / NCIMB 8545 / WDCM 00012 / Crooks): aas, Bifunctional protein Aas (B1IU08; by sequence model)
- Escherichia coli (strain K12 / DH10B): aas, Bifunctional protein Aas (B1XDP2; by sequence model)
- Escherichia coli (strain K12 / MC4100 / BW2952): aas, Bifunctional protein Aas (C4ZZY9; by sequence model)
- Escherichia coli (strain K12): aas, Bifunctional protein Aas (P31119; by sequence model)
- Escherichia coli (strain SE11): aas, Bifunctional protein Aas (B6I6W1; by sequence model)
- Escherichia coli (strain SMS-3-5 / SECEC): aas, Bifunctional protein Aas (B1LR34; by sequence model)
- Escherichia coli (strain UTI89 / UPEC): aas, Bifunctional protein Aas (Q1R7H5; by sequence model)
- Escherichia coli O127:H6 (strain E2348/69 / EPEC): aas, Bifunctional protein Aas (B7UHQ4; by sequence model)
- Escherichia coli O139:H28 (strain E24377A / ETEC): aas, Bifunctional protein Aas (A7ZQU2; by sequence model)
- Escherichia coli O157:H7: aas, Bifunctional protein Aas (Q8X6J8; by sequence model)
- Escherichia coli O157:H7 (strain EC4115 / EHEC): aas, Bifunctional protein Aas (B5Z4F4; by sequence model)
- Escherichia coli O17:K52:H18 (strain UMN026 / ExPEC): aas, Bifunctional protein Aas (B7N768; by sequence model)
- Escherichia coli O1:K1 / APEC: aas, Bifunctional protein Aas (A1AF47; by sequence model)
- Escherichia coli O45:K1 (strain S88 / ExPEC): aas, Bifunctional protein Aas (B7MLI2; by sequence model)
- Escherichia coli O6:H1 (strain CFT073 / ATCC 700928 / UPEC): aas, Bifunctional protein Aas (Q8FEA6; by sequence model)
- Escherichia coli O6:K15:H31 (strain 536 / UPEC): aas, Bifunctional protein Aas (Q0TDZ6; by sequence model)
- Escherichia coli O7:K1 (strain IAI39 / ExPEC): aas, Bifunctional protein Aas (B7NVY2; by sequence model)
- Escherichia coli O9:H4 (strain HS): aas, Bifunctional protein Aas (A8A3X0; by sequence model)
- Escherichia fergusonii (strain ATCC 35469 / DSM 13698 / CCUG 18766 / IAM 14443 / JCM 21226 / LMG 7866 / NBRC 102419 / NCTC 12128 / CDC 0568-73): aas, Bifunctional protein Aas (B7LNJ2; by sequence model)
- Klebsiella pneumoniae subsp. pneumoniae (strain ATCC 700721 / MGH 78578): aas, Bifunctional protein Aas (A6TDH2; by sequence model)
- Klebsiella variicola (strain 342) (Klebsiella pneumoniae): aas, Bifunctional protein Aas (B5XUP2; by sequence model)
- Mycobacterium bovis (strain ATCC BAA-935 / AF2122/97): mbtM, Medium/long-chain-fatty-acid--[acyl-carrier-protein] ligase MbtM (P0A4X9; by similarity); fadD32, Long-chain-fatty-acid--AMP ligase FadD32 (Q7TTR2; physiological direction left-to-right; by similarity)
- Mycobacterium marinum (strain ATCC BAA-535 / M): fadD32, Long-chain-fatty-acid--AMP ligase FadD32 (B2HMK0; physiological direction left-to-right; by similarity)
- Mycobacterium sp. (strain MCS): mbtM, Medium/long-chain-fatty-acid--[acyl-carrier-protein] ligase MbtM (Q1BBA2; by similarity)
- Mycobacterium tuberculosis (strain CDC 1551 / Oshkosh): mbtM, Medium/long-chain-fatty-acid--[acyl-carrier-protein] ligase MbtM (P9WQ40; by similarity); fadD10, Medium/long-chain-fatty-acid--[acyl-carrier-protein] ligase FadD10 (P9WQ54; physiological direction left-to-right; by similarity)
- Mycolicibacterium paratuberculosis (strain ATCC BAA-968 / K-10) (Mycobacterium paratuberculosis): mbtM, Medium/long-chain-fatty-acid--[acyl-carrier-protein] ligase MbtM (Q73ZP7; by similarity)
- Pectobacterium atrosepticum (strain SCRI 1043 / ATCC BAA-672) (Erwinia carotovora subsp. atroseptica): aas, Bifunctional protein Aas (Q6D107; by sequence model)
- Pectobacterium carotovorum subsp. carotovorum (strain PC1): aas, Bifunctional protein Aas (C6DE43; by sequence model)
- Photorhabdus laumondii subsp. laumondii (strain DSM 15139 / CIP 105565 / TT01) (Photorhabdus luminescens subsp. laumondii): aas, Bifunctional protein Aas (Q7N7A9; by sequence model)
- Salmonella agona (strain SL483): aas, Bifunctional protein Aas (B5F4V4; by sequence model)
- Salmonella choleraesuis (strain SC-B67): aas, Bifunctional protein Aas (Q57KA7; by sequence model)
- Salmonella dublin (strain CT_02021853): aas, Bifunctional protein Aas (B5FUB9; by sequence model)
- Salmonella enteritidis PT4 (strain P125109): aas, Bifunctional protein Aas (B5QWU2; by sequence model)
- Salmonella gallinarum (strain 287/91 / NCTC 13346): aas, Bifunctional protein Aas (B5RDY6; by sequence model)
- Salmonella heidelberg (strain SL476): aas, Bifunctional protein Aas (B4TGR5; by sequence model)
- Salmonella newport (strain SL254): aas, Bifunctional protein Aas (B4T503; by sequence model)
- Salmonella paratyphi A (strain AKU_12601): aas, Bifunctional protein Aas (B5BFH6; by sequence model)
- Salmonella paratyphi A (strain ATCC 9150 / SARB42): aas, Bifunctional protein Aas (Q5PEN7; by sequence model)
- Salmonella paratyphi B (strain ATCC BAA-1250 / SPB7): aas, Bifunctional protein Aas (A9N3H8; by sequence model)
- Salmonella paratyphi C (strain RKS4594): aas, Bifunctional protein Aas (C0PXJ8; by sequence model)
- Salmonella schwarzengrund (strain CVM19633): aas, Bifunctional protein Aas (B4TUM9; by sequence model)
- Salmonella typhi: aas, Bifunctional protein Aas (Q8Z406; by sequence model)
- Salmonella typhimurium (strain LT2 / SGSC1412 / ATCC 700720): aas, Bifunctional protein Aas (Q8ZMA4; by sequence model)
- Shigella boydii serotype 18 (strain CDC 3083-94 / BS512): aas, Bifunctional protein Aas (B2TYQ5; by sequence model)
- Shigella flexneri: aas, Bifunctional protein Aas (Q83JV7; by sequence model)
- Shigella flexneri serotype 5b (strain 8401): aas, Bifunctional protein Aas (Q0T128; by sequence model)
- Shigella sonnei (strain Ss046): aas, Bifunctional protein Aas (Q3YY21; by sequence model)
- Yersinia enterocolitica serotype O:8 / biotype 1B (strain NCTC 13174 / 8081): aas, Bifunctional protein Aas (A1JPF0; by sequence model)
- Yersinia pestis: aas, Bifunctional protein Aas (Q74RZ6; by sequence model)
- Yersinia pestis (strain Pestoides F): aas, Bifunctional protein Aas (A4TLD3; by sequence model)
- Yersinia pestis bv. Antiqua (strain Angola): aas, Bifunctional protein Aas (A9R2S1; by sequence model)
- Yersinia pestis bv. Antiqua (strain Antiqua): aas, Bifunctional protein Aas (Q1CAS8; by sequence model)
- Yersinia pseudotuberculosis serotype I (strain IP32953): aas, Bifunctional protein Aas (Q667F1; by sequence model)
- Yersinia pseudotuberculosis serotype IB (strain PB1/+): aas, Bifunctional protein Aas (B2JZ75; by sequence model)
- Yersinia pseudotuberculosis serotype O:1b (strain IP 31758): aas, Bifunctional protein Aas (A7FFD1; by sequence model)
- Yersinia pseudotuberculosis serotype O:3 (strain YPIII): aas, Bifunctional protein Aas (B1JQC1; by sequence model)

Literature: PMID:16262711, PMID:794875, PMID:20061450
